SIAH3 (Homo sapiens): relations recorded in Comparative Toxicogenomics Database

SIAH3 is affected by Aflatoxin B2 alpha [PMID 30157460]; aflatoxin B1 [PMID 30157460]; benzo[a]pyrene [PMID 27901495]; perfluorohexanesulfonic acid [PMID 25812627]; perfluorononanoic acid [PMID 25812627]; sodium arsenite [PMID 34032870]; valproic acid [PMID 23179753, 25979313].